Peptide hydrolysis: reactions of human microbiome metabolites

Source: MiMeDB, the Microbial Metabolites Database

Reactions (main precursor => main product)
1,6-Anhydrous-N-Acetylmuramyl-tetrapeptide => D-Alanine; enzyme: Murein tetrapeptide carboxypeptidase; found in 1 microbe, among them Escherichia coli; source PathBank
Cysteinylglycine => Glycine; enzyme: Cys-Gly metallodipeptidase; found in 1 microbe; source PathBank